Curated chemical-gene interactions, Comparative Toxicogenomics Database
Organism: Homo sapiens

Effects on cell and tissue processes:
- the compound results in increased positive regulation of apoptotic process, in Hep G2 Cells (PMID 23180140)

Compound: laherradurin (MeSH C432547)
